Target: TRAK1
Organism: Homo sapiens
Identifier: Q9UPV9
Protein name: Trafficking kinesin-binding protein 1

Regulation collected from pathway and interaction resources:
1. AR (Androgen receptor) regulates transcription of TRAK1 [HTRIdb; PMID 20610535]
2. E2F4 (Transcription factor E2F4) regulates transcription of TRAK1 [HTRIdb; PMID 17531812]
3. MYC (Myc proto-oncogene protein) induces transcription of TRAK1 [ReMap, TFactS, DoRothEA confidence D; PMID 11085504]
4. Binding partners, no direction known: KIF5A [HINT, IntAct; PMID 24161670, 33961781]; OGT [BioGRID, HINT, HPRD, IntAct; PMID 12724313, 24995978, 12435728]; RHOT1 [HINT, IntAct, SPIKE; PMID 16630562, 19135897, 24995978, 33961781]; RHOT2 [HINT, IntAct, SPIKE; PMID 16630562, 19152501, 24995978, 33961781]; SKIL [HPRD, SPIKE; PMID 15231748]

Intercellular roles and location: intracellular